HH4 (cpd25814) in ModelSEED biochemistry

formula C25H29O5, charge -1, mass 410.0; SMILES CC(C)=CCC1C(C)=CCC2C(=O)c3c(C=O)c([O-])c(O)c(C(C)C)c3C(=O)C21C; InChIKey PHFQEHPMSYAMIH-UHFFFAOYSA-M

Synonyms: heliocide H4

MetaCyc CPD-9744

Formed in:
- beta-Ocimene + hemigossypolone => 3 H+ + HH4 (rxn25424)
- beta-Ocimene + Acceptor + hemigossypolone <=> HH4 + Donor-H2 (rxn43664)